Pravastatin (cpd01268) in ModelSEED biochemistry

formula C23H35O7, charge -1, mass 423.0; SMILES CC[C@H](C)C(=O)O[C@H]1C[C@H](O)C=C2C=C[C@H](C)[C@H](CC[C@@H](O)C[C@@H](O)CC(=O)[O-])[C@H]21; InChIKey TUZYXOIXSAXUGO-PZAWKZKUSA-M

Synonyms: (3R,5R)-3,5-dihydroxy-7-[(1S,2S,6S,8S,8aR)-6-hydroxy-2-methyl-8-{[(2S)-2-methylbutanoyl]oxy}-1,2,6,7,8,8a-hexahydronaphthalen-1-yl]heptanoate

KEGG C01844; ChEBI 63660

Formed in:
- H2O + pravastatin lactone => H+ + Pravastatin (rxn55385)
- H2O [inside] + ATP [inside] + Pravastatin [inside] => ADP [inside] + Phosphate [inside] + H+ [inside] + Pravastatin [outside] (rxn55560)